A compound

Properties:
* Formula: C19H22O2
* Exact mass: 282.1620
* Mol weight: 282.38

Classification:
* Lipids > PK  Polyketides > PK13 Aromatic polyketides > PK1309 Diphenyl ethers, biphenyls, dibenzyls and stilbenes
* Phytochemical compounds > Shikimate / acetate-malonate pathway derived compounds > Stilbenoids > Bibenzyls

Name of this compound: 4-Prenyldihydropinosylvin
KEGG compound C10281

Cross-references:
* CAS: 70610-11-6
* PubChem: 12467
* LIPIDMAPS: LMPK13090041
* KNApSAcK: C00002899
* NIKKAJI: J357.710D
